Fatty acid biosynthesis in Petrotoga mobilis (strain DSM 10674 / SJ95)

Class: Lipid metabolism

Member: Acyl carrier protein, gene acpP (Pmob_1011), UniProt A9BJZ0
  Location: Cytoplasm
  Function: Carrier of the growing fatty acid chain in fatty acid biosynthesis.
  Evidence for the pathway: by sequence model
